Reaction: creatinine (MNXM728946) [side 1] = creatinine (MNXM728946) [side 2]
Mass and charge balanced. Transport between compartments.

The same reaction in each source database:
- BiGG: Creatinine [periplasm] = Creatinine [extracellular]
- BiGG: Creatinine [cytosol] = Creatinine [extracellular]
- BiGG: Creatinine [model boundary] = Creatinine [extracellular]
- Rhea: creatinine(in) = creatinine(out)
- VMH: creatinine [extracellular] => creatinine [cytosol]

Names: Creatinine transport via diffusion extracellular to periplasm; Transport of Creatinine; Exchange of Creatinine

Source identifiers: BiGG CRTNtex, BiGG CRTNtr, BiGG EX_crtn_e, Rhea 74539, VMH CRTNtr
MetaNetX MNXR155363
